MNXR161759: Phospholipid: diacylglycerol acyltransferase (14:0/14:0/16:1(9Z))

Reaction: 1-18:0-2-lysophosphatidylcholine (MNXM1091651) + Triacylglycerol (14:0/14:0/16:1(9Z)) (MNXM1094158) = Phosphatidylcholine(18:0/16:1(9Z)) (MNXM1093750) + 1,2 ditetradecanoylglycerol (MNXM2902)
Not balanced or not checked.
Compounds:
- 1-18:0-2-lysophosphatidylcholine (MNXM1091651; biggM:1agpc180)
- Triacylglycerol (14:0/14:0/16:1(9Z)) (MNXM1094158; biggM:tag1401401619Z)
- Phosphatidylcholine(18:0/16:1(9Z)) (MNXM1093750; biggM:pc1801619Z)
- 1,2 ditetradecanoylglycerol (MNXM2902; chebi:83320), C31H60O5, charge 0, SMILES CCCCCCCCCCCCCC(=O)OCC(CO)OC(=O)CCCCCCCCCCCCC

The same reaction in each source database:
- BiGG PLDAGAT_MYRS_MYRS_HDE_PC_4_c (Phospholipid: diacylglycerol acyltransferase (14:0/14:0/16:1(9Z))): 1-18:0-2-lysophosphatidylcholine + Triacylglycerol (14:0/14:0/16:1(9Z)) = 1,2-Diacyl-sn-glycerol (ditetradecanoyl, n-C14:0) + Phosphatidylcholine(18:0/16:1(9Z))
